# Protein O-linked-mannose beta-1,2-N-acetylglucosaminyltransferase 1 (gene POMGNT1, UniProt Q8WZA1, HMDBP08852, locus 1p34.1); also called GnT I.2, POMGnT1, UDP-GlcNAc:alpha-D-mannoside beta-1,2-N-acetylglucosaminyltransferase I.2

Organism: Homo sapiens
EC: 2.4.1.-
Location: Golgi apparatus membrane; Single-pass type II membrane protein (Potential)
General function: Involved in alpha-1,3-mannosylglycoprotein 2-beta-N-acetylglucosaminyltransferase activity
Specific function: Participates in O-mannosyl glycosylation. May be responsible for the synthesis of the GlcNAc(beta1-2)Man(alpha1-)O-Ser/Thr moiety on alpha-dystroglycan and other O-mannosylated proteins. Is specific for alpha linked terminal mannose and does not have MGAT3, MGAT4, MGAT5, MGAT7 or MGAT8 activity.
Domains: GNT-I (PF03071)

## Reactions
Uridine diphosphate-N-acetylglucosamine + Man-R = N-acetyl-D-glucosamine-beta-1,2-Man-R+Uridine 5'-diphosphate (experimental data)
UDP-N-acetyl-D-glucosamine+ = UDP+ (experimental data; R07619)

## Pathways
Other types of O-glycan biosynthesis (map00514); protein glycosylation

## Associated metabolites
Manganese; N-Acetyl-D-glucosamine; Uridine diphosphate-N-acetylglucosamine; Uridine 5'-diphosphate

## Gene Ontology
Biological process: protein O-linked glycosylation
Cellular component: integral to membrane; Golgi membrane
Component: golgi membrane; cell part; organelle membrane; membrane
Function: alpha-1,3-mannosylglycoprotein 2-beta-n-acetylglucosaminyltransferase activity; acetylglucosaminyltransferase activity; udp-glycosyltransferase activity; transferase activity, transferring glycosyl groups; catalytic activity; transferase activity
Molecular function: beta-1,3-galactosyl-O-glycosyl-glycoprotein beta-1,3-N-acetylglucosaminyltransferase activity
Process: protein amino acid n-linked glycosylation; protein amino acid glycosylation; protein modification process; macromolecule modification; macromolecule metabolic process; metabolic process

## References
PMID 14702039, PMID 15489334, PMID 16710414, PMID 12975309, PMID 17370265, PMID 11709191, PMID 12588800, PMID 11742540, PMID 12788071, PMID 15207699, PMID 15236414, PMID 15466003